EXOC8: innate immunity interactions
Curated in InnateDB. Organism: Homo sapiens.

- EXOC8 interacts with ELAVL1 (physical association; EXOC8 rna). anti bait coimmunoprecipitation, epithelial cell, cervical cancer cell line, PMID 19322201
- USHBP1 interacts with EXOC8 (physical association). pull down, T cell, embryonic kidney cell line, PMID 16189514; affinity chromatography technology, PMID 16189514